Possible Homo sapiens genes, matched automatically to the figure's text: INSR, BOC, ACTN4

Caption: The proposed mechanism of action of GAD037. GAD037 with neuroprotection promotes neurite outgrowth by targeting INSR and ACTN4 to activate the PI3K/Akt and Ras/Raf/MEK/ERK signaling pathways. The up arrow represents an increase in the protein phosphorylation level. The down arrow represents a reduction in the ROS and MDA levels
Paper: A Novel Gastrodin Derivative with Neuroprotection Promotes NGF-Mimic Activity by Targeting INSR and ACTN4 to Activate PI3K/Akt Signaling Pathway in PC12 Cells. Jiayuan Zeng, et al. Antioxidants (Basel). 2025 Mar;14(3). PMC11939404, F9
Pathway figure: Proposed mechanism of action of GAD037
